regulatory associated protein of mTOR
KEGG ortholog K07204
Symbol: RAPTOR

[Pathways]
  Autophagy - other (map04136)
  Autophagy - yeast (map04138)
  Autophagy - animal (map04140)
  Lysosome (map04142)
  mTOR signaling pathway (map04150)
  PI3K-Akt signaling pathway (map04151)
  AMPK signaling pathway (map04152)
  Integrated stress response (ISR) signaling pathway (map04156)
  Longevity regulating pathway (map04211)
  Longevity regulating pathway - multiple species (map04213)
  Thermogenesis (map04714)
  Insulin signaling pathway (map04910)
  Shigellosis (map05131)
  MicroRNAs in cancer (map05206)

[Functional classification]
  KEGG Orthology (KO) > Brite Hierarchies > Protein families: genetic information processing > Membrane trafficking
  Membrane trafficking > Autophagy > Other autophagy associated proteins > mTORC1 complex

[Genes in model organisms]
  Homo sapiens (human): RPTOR
  Mus musculus (house mouse): Rptor
  Drosophila melanogaster (fruit fly): raptor
  Caenorhabditis elegans (nematode): daf-15
  Saccharomyces cerevisiae (budding yeast): KOG1
  Arabidopsis thaliana (thale cress): RAPTOR1, RAPTOR2
  Rattus norvegicus (rat): Rptor
  Danio rerio (zebrafish): rptor
  Schizosaccharomyces pombe (fission yeast): mip1
  Oryza sativa japonica (Japanese rice): 136354644, 9266997

[Cross-references]
  COG: COG2319

[References]
  Kim DH et al. mTOR interacts with raptor to form a nutrient-sensitive complex that signals to the cell growth machinery. Cell 110:163-75 (2002) doi:10.1016/S0092-8674(02)00808-5
  Hara K et al. Raptor, a binding partner of target of rapamycin (TOR), mediates TOR action. Cell 110:177-89 (2002) doi:10.1016/S0092-8674(02)00833-4
